KAT5 chromatin localization (Human)
Organism: Homo sapiens
Type: Gene Ontology causal activity model
Gene products: CDK9, KAT5, VRK1

Activities in causal order:
1. protein serine/threonine kinase activity, enabled by CDK9 [direct assay: PMID 29335245]
   input: KAT5 [PMID 29335245]
   part of: positive regulation of protein localization to chromatin [PMID 29335245]
   directly positively regulates (+) step 2 (KAT5 chromatin binding) [direct assay: PMID 29335245]
2. chromatin binding, enabled by KAT5 [direct assay: PMID 29335245]
   occurs in: chromatin [PMID 29335245]
   part of: positive regulation of transcription by RNA polymerase II [PMID 29335245]
   directly positively regulates (+) step 3 (KAT5 histone acetyltransferase activity) [direct assay: PMID 29335245]
3. histone acetyltransferase activity, enabled by KAT5 [direct assay: PMID 29335245]
   part of: positive regulation of transcription by RNA polymerase II [PMID 29335245]
4. protein serine/threonine kinase activity, enabled by VRK1 [direct assay: PMID 33076429]
   input: KAT5 [PMID 33076429]
   part of: positive regulation of protein localization to chromatin [PMID 33076429]
   directly positively regulates (+) step 5 (KAT5 chromatin binding) [direct assay: PMID 33076429]
5. chromatin binding, enabled by KAT5 [direct assay: PMID 33076429]
   occurs in: chromatin [PMID 33076429]
   part of: DNA damage response [PMID 33076429]
   directly positively regulates (+) step 6 (KAT5 histone H4K16 acetyltransferase activity) [direct assay: PMID 33076429]
6. histone H4K16 acetyltransferase activity, enabled by KAT5 [direct assay: PMID 33076429]
   occurs in: chromatin [PMID 33076429]
   part of: positive regulation of transcription by RNA polymerase II (part of DNA damage response) [PMID 33076429]